Reaction: 4-methoxyphenol + O2 = 3-methoxycatechol + H2O
Not balanced or not checked.
Compounds:
- 4-methoxyphenol (MNXM107506; chebi:69441), C7H8O2, charge 0, SMILES COC1=CC=C(O)C=C1
- O2 (MNXM735438; chebi:15379), O2, charge 0, SMILES O=O
- 3-methoxycatechol (MNXM166195; chebi:141700), C7H8O3, charge 0, SMILES COC1=C(O)C(O)=CC=C1
- H2O (WATER; mnx:WATER), H2O, charge 0, SMILES [H]O[H]

The same reaction in each source database:
- SABIO-RK: O2 + 4-Hydroxyanisole = H2O + 3-Methoxycatechol

Names: tyrosinase
EC numbers: 1.14.18.1 (tyrosinase)
Source identifiers: SABIO-RK 11660
MetaNetX MNXR130688
